# 2-oxo-4-hydroxy-4-carboxy-5-ureidoimidazoline decarboxylase
KEGG ortholog K13485
Symbol: PRHOXNB, URAD
EC: 4.1.1.97

Reactions catalysed
  5-Hydroxy-2-oxo-4-ureido-2,5-dihydro-1H-imidazole-5-carboxylate <=> (S)-Allantoin + CO2 (R06604)

Pathways
  Purine metabolism (map00230)
  Metabolic pathways (map01100)

Modules
  Purine degradation, xanthine => urea (M00546)

Functional classification
  Enzymes > 4. Lyases > 4.1  Carbon-carbon lyases > 4.1.1  Carboxy-lyases > 4.1.1.97  2-oxo-4-hydroxy-4-carboxy-5-ureidoimidazoline decarboxylase

Genes in model organisms
  Homo sapiens (human): URAD
  Mus musculus (house mouse): Urad
  Rattus norvegicus (rat): Urad
  Danio rerio (zebrafish): urad
  Pseudomonas aeruginosa PAO1: PA1516

Cross-references
  GO: 0051997

References
  Ramazzina I et al. Completing the uric acid degradation pathway through phylogenetic comparison of whole genomes. Nat Chem Biol 2:144-8 (2006) doi:10.1038/nchembio768
  Cendron L et al. The structure of 2-oxo-4-hydroxy-4-carboxy-5-ureidoimidazoline decarboxylase provides insights into the mechanism of uric acid degradation. J Biol Chem 282:18182-9 (2007) doi:10.1074/jbc.M701297200
